Organism: Yersinia enterocolitica serotype O:8 / biotype 1B (strain NCTC 13174 / 8081)

Sub-pathway: (R)-pantoate from 3-methyl-2-oxobutanoate
Step 1 of 2: 3-methyl-2-oxobutanoate hydroxymethyltransferase, gene panB (YE0720), UniProt A1JJN8, EC 2.1.2.11
  (6R)-5,10-methylene-5,6,7,8-tetrahydrofolate + 3-methyl-2-oxobutanoate + H2O = 2-dehydropantoate + (6S)-5,6,7,8-tetrahydrofolate [RHEA:11824]
  Cofactors: Mg(2+)
  Location: Cytoplasm
  Evidence for the pathway: by sequence model

Sub-pathway: beta-alanine from L-aspartate
Step 1 of 1: Aspartate 1-decarboxylase, gene panD (YE0718), UniProt A1JJN6, EC 4.1.1.11
  L-aspartate + H(+) = beta-alanine + CO2 [RHEA:19497]
  Cofactors: pyruvate
  Location: Cytoplasm
  Evidence for the pathway: by sequence model

Sub-pathway: (R)-pantothenate from (R)-pantoate and beta-alanine
Step 1 of 1: Pantothenate synthetase, gene panC (YE0719), UniProt A1JJN7, EC 6.3.2.1
  (R)-pantoate + beta-alanine + ATP = (R)-pantothenate + AMP + diphosphate + H(+) [RHEA:10912]
  Location: Cytoplasm
  Function: Catalyzes the condensation of pantoate with beta-alanine in an ATP-dependent reaction via a pantoyl-adenylate intermediate.
  Evidence for the pathway: by sequence model

Pathway: (R)-pantothenate biosynthesis (cofactor biosynthesis) in Yersinia enterocolitica serotype O:8 / biotype 1B (strain NCTC 13174 / 8081).
